superpathway of L-arginine and L-ornithine degradation

16 reactions in ModelSEED biochemistry, ordered through shared intermediates.

1. L-arginine carboxy-lyase (agmatine-forming) (rxn00405): L-Arginine + H+ => CO2 + Agmatine. EC 4.1.1.19
2. Agmatine amidinohydrolase (rxn00858): H2O + Agmatine => Urea + Putrescine. EC 3.5.3.11
3. putrescine:2-oxoglutarate aminotransferase (rxn00856): 2-Oxoglutarate + Putrescine <=> L-Glutamate + 4-Aminobutanal. EC 2.6.1.29, 2.6.1.82; dG'0 0.7 +/- 0.5 kcal/mol (eQuilibrator)
4. 4-aminobutanal:NAD+ 1-oxidoreductase (rxn01851): H2O + NAD + 4-Aminobutanal => NADH + 2 H+ + GABA. EC 1.2.1.-, 1.2.1.19, 1.2.1.3; dG'0 -11.2 +/- 0.6 kcal/mol (eQuilibrator)
5. 4-aminobutanoate:2-oxoglutarate aminotransferase (rxn01204): 2-Oxoglutarate + GABA <=> L-Glutamate + 4-Oxobutanoate. EC 2.6.1.19; dG'0 1.6 +/- 0.6 kcal/mol (openTECR)
6. Succinate-semialdehyde:NAD+ oxidoreductase (rxn00508): H2O + NAD + 4-Oxobutanoate => NADH + Succinate + 2 H+. EC 1.2.1.16, 1.2.1.24; dG'0 -8.0 +/- 0.7 kcal/mol (eQuilibrator)
7. L-ornithine carboxy-lyase (putrescine-forming) (rxn00470): Ornithine + H+ => CO2 + Putrescine. EC 4.1.1.17
8. glutamate putrescine ligase (rxn05123): ATP + L-Glutamate + Putrescine <=> ADP + Phosphate + H+ + gamma-L-Glutamylputrescine. EC 6.3.1.11; dG'0 -2.0 +/- 0.7 kcal/mol (eQuilibrator)
9. RXN0-3921.c (rxn08603): H2O + O2 + gamma-glutamyl-putrescine <=> NH3 + H2O2 + gamma-glutamyl-gamma-butyraldehyde
10. R07417 (rxn05126): H2O + NAD + gamma-glutamyl-gamma-butyraldehyde => NADH + 2 H+ + gamma-Glutamyl-GABA. EC 1.2.1.-; dG'0 -8.6 +/- 0.4 kcal/mol (eQuilibrator)
11. 4-(Glutamylamino)butanoate amidohydrolase (rxn05128): H2O + gamma-Glutamyl-GABA => L-Glutamate + GABA. EC 3.5.1.94
12. unnamed reaction (rxn41010): ATP + L-Glutamate + Putrescine => ADP + Phosphate + H+. EC 6.3.1.11
13. Succinate-semialdehyde:NADP+ oxidoreductase (rxn00509): H2O + NADP + 4-Oxobutanoate => NADPH + Succinate + 2 H+. EC 1.2.1.16, 1.2.1.79; dG'0 -8.0 +/- 0.7 kcal/mol (eQuilibrator)
14. R07408 (rxn05118): 4-Aminobutanal <=> H2O + H+ + 1-Pyrroline. EC 2.6.1.82
15. R07418 (rxn05127): H2O + NADP + gamma-glutamyl-gamma-butyraldehyde => NADPH + 2 H+ + gamma-Glutamyl-GABA. EC 1.2.1.-; dG'0 -8.6 +/- 0.4 kcal/mol (eQuilibrator)
16. RXN0-3922.c (rxn26069): H2O + gamma-glutamyl-gamma-butyraldehyde + NAD-P-OR-NOP <=> 2 H+ + gamma-Glutamyl-GABA + NADH-P-OR-NOP. EC 1.2.1.-

Classes: L-arginine Degradation; Proteinogenic Amino Acid Degradation; Amino Acid Degradation; Degradation/Utilization/Assimilation

Contains: 4-aminobutanoate degradation I; 4-aminobutanoate degradation II; arginine dependent acid resistance; L-arginine degradation III (arginine decarboxylase/agmatinase pathway); putrescine biosynthesis I; putrescine biosynthesis III; putrescine degradation I; putrescine degradation II; superpathway of 4-aminobutanoate degradation; superpathway of L-arginine, putrescine, and 4-aminobutanoate degradation; superpathway of ornithine degradation